RHEA:78047: 1-O-alkyl-2-acetylglycerol + a 1,2-diacyl-sn-glycero-3-phosphocholine = 1-O-alkyl-2-acetyl-3-acylglycerol + a 2-acyl-sn-glycero-3-phosphocholine

Left side:
- 1-O-alkyl-2-acetylglycerol [1-alkyl-2-acetylglycerol]: CHEBI:75882; formula C5H9O4R, charge 0; SMILES *OCC(CO)OC(C)=O
- a 1,2-diacyl-sn-glycero-3-phosphocholine [1,2-diacyl-sn-glycero-3-phosphocholine]: CHEBI:57643; formula C10H18NO8PR2, charge 0; SMILES [1*]C(=O)OC[C@H](COP(=O)([O-])OCC[N+](C)(C)C)OC([2*])=O
Right side:
- 1-O-alkyl-2-acetyl-3-acylglycerol: CHEBI:189574; formula C6H8O5R2, charge 0; SMILES *OCC(COC(*)=O)OC(C)=O
- a 2-acyl-sn-glycero-3-phosphocholine [2-acyl-sn-glycero-3-phosphocholine]: CHEBI:57875; formula C9H19NO7PR, charge 0; SMILES [1*]C(=O)O[C@H](CO)COP(=O)([O-])OCC[N+](C)(C)C
Reaction SMILES (left to right): *OCC(CO)OC(C)=O.[1*]C(=O)OC[C@]([H])(COP(=O)([O-])OCC[N+](C)(C)C)OC([2*])=O>>*OCC(COC(*)=O)OC(C)=O.[1*]C(=O)O[C@H](CO)COP(=O)([O-])OCC[N+](C)(C)C
Status: preliminary, chemically balanced.
Specific form of: 1-O-alkyl-2-acetylglycerol + a 1,2-diacyl-sn-glycero-3-phosphocholine = 1-O-alkyl-2-acetyl-3-acylglycerol + a monoacyl-sn-glycero-3-phosphocholine (RHEA:44476)
General form of 1 reaction(s):
- a 1-O-alkyl-2-acetyl-sn-glycerol + a 1,2-diacyl-sn-glycero-3-phosphocholine = a 1-O-alkyl-2-acetyl-3-acyl-sn-glycerol + a 2-acyl-sn-glycero-3-phosphocholine (RHEA:78023)

Literature: PMID:17626977
